SNARE complex (Stx1a, Snap25, Stxbp5)
Organism: Rattus norvegicus
Source: CORUM 5.0

Subunits:
- Snap25
- Stx1a
- Stxbp5